FERMT2
Type: protein
Organism: Homo sapiens
Identifier: Q96AC1
Protein name: Fermitin family homolog 2

Curated causal relations that act on it:
SRC (Proto-oncogene tyrosine-protein kinase Src) up-regulates the activity of FERMT2 by phosphorylation at Tyr193 (SKTMTPTyDAHDGSP).
  Evidence (PMID 26037143; Homo sapiens, HEK-293 cell): Here we report that Src binds to and phosphorylates Kindlin-2 at Y193. Reciprocally, Kindlin-2-Y193 phosphorylation activates and maintains Src kinase activity. Kindlin-2-Y193 phosphorylation is also involved in its binding capacity with Migfilin and the recruitment of Migfilin to the focal adhesions. Functionally, we demonstrate that Kindlin-2-Y193 phosphorylation regulates Kindlin-2-mediated cell spreading and migration.

CyclinB/CDK1 (complex: CDK1, CCNB1) destabilizes FERMT2 by phosphorylation at Ser186 (YSSPGLYsKTMTPTY), Ser180 (PGSGSIYsSPGLYSK), Ser177 (LITPGSGsIYSSPGL), Ser175 (GPLITPGsGSIYSSP).
  Evidence (PMID 35469017; Homo sapiens, HeLa cell): CDK1–cyclin B1 mediates KIND2 phosphorylation at mitotic entry.
  Evidence (PMID 35469017; Homo sapiens, HeLa cell): CDK1–cyclin B1 mediates KIND1 and KIND2 phosphorylation at mitotic entry . MS of KIND1 and KIND2 immunoprecipitates from STLC-arrested HeLa cells confirmed the phosphorylation of KIND1-S179 and KIND2-S181 and revealed phosphorylation of closely adjacent serine residues (KIND1: SSphS174GphS176PVphS179PGLYSK; KIND2: GphS175GphS177IYphS180phS181PGLYSK), although to a weaker extent (Supplementary Table 2).

CUL9 (Cullin-9) destabilizes FERMT2 by ubiquitination.
  Evidence (PMID 35469017; Homo sapiens, HeLa cell): M-phase-specific CDK1–cyclin B1 complex directly binds KIND1 and KIND2 and phosphorylates a conserved proline-directed CDK1 consensus motif in the flexible and intrinsically disordered loop of the F1 domain. This then results in the recruitment of the CUL9–FBXL10 complex, modification with K48-linked polyubiquitin chains and proteasomal degradation of KIND1 and KIND2.

SMURF1 (E3 ubiquitin-protein ligase SMURF1) destabilizes FERMT2 by ubiquitination.
  Evidence (PMID 28408404; Homo sapiens): Smurf1 mediates Kindlin-2 proteasomal degradation. Smurf1 promotes polyubiquitination of Kindlin-2.